Protein: HSP90AB1 (heat shock protein 90 alpha family class B member 1)
Species: Homo sapiens
Database: PhosphoSitePlus regulatory sites
Protein type: Chaperone; Heat shock protein
UniProt: P08238

Modified sites with a known effect (9):
- T89 phosphorylation: RTLTLVDtGIGMTKA | domain HATPase_c | function: molecular association, regulation; intracellular localization | process: cell growth, induced; transcription, induced | protein binding: AR (disrupted) | PMID 30992362
- Y192 phosphorylation: LKEDQTEyLEERRVK | domain HSP90 | function: protein conformation | note: phosphorylation induces altered conformation and governs drug specificity. | PMID 23867252
- T214 phosphorylation: QFIGYPItLYLEKER | domain HSP90 | function: molecular association, regulation; intracellular localization; enzymatic activity, inhibited | process: carcinogenesis, inhibited; cell growth, inhibited; signaling pathway regulation | protein binding: JAK2 (disrupted); JAK1 (disrupted) | note: regulates STAT3 translocation and JAK1/2-STAT3 signaling | PMID 37141098
- Y216 phosphorylation: IGYPITLyLEKEREK | domain HSP90 | function: molecular association, regulation; intracellular localization; enzymatic activity, inhibited | process: carcinogenesis, inhibited; cell growth, inhibited; signaling pathway regulation | protein binding: JAK2 (disrupted); JAK1 (disrupted) | note: regulates STAT3 translocation and JAK1/2-STAT3 signaling | PMID 37141098
- S226 phosphorylation: KEREKEIsDDEAEEE | domain HSP90 | function: activity, induced; molecular association, regulation; protein processing; intracellular localization; protein conformation | process: apoptosis, altered; apoptosis, induced | protein binding: HSP40 (disrupted); AHSA1 (disrupted); PXR (induced); APAF (disrupted); CACYBP (induced); DNAJC7 (disrupted); HSC70 (disrupted); CDC37 (disrupted); GR (disrupted) | note: induced by triptolide | PMID 18591256; 25995454; 29854279; 34359868
- S255 phosphorylation: PKIEDVGsDEEDDSG | domain HSP90 | function: activity, induced; molecular association, regulation; protein processing; intracellular localization; protein conformation | process: apoptosis, altered; apoptosis, induced | protein binding: HSP40 (disrupted); AHSA1 (disrupted); PXR (induced); APAF (disrupted); CACYBP (induced); DNAJC7 (disrupted); HSC70 (disrupted); CDC37 (disrupted); GR (disrupted) | note: induced by triptolide | PMID 18591256; 25995454; 29854279; 34359868
- K286 acetylation: QEELNKTkPIWTRNP | domain HSP90 | function: molecular association, regulation; intracellular localization; activity, inhibited | process: transcription, induced; signaling pathway regulation | protein binding: HIF1A (disrupted); HIF2A (disrupted) | note: HIF signaling | PMID 28915577
- Y301 phosphorylation: DDITQEEyGEFYKSL | domain HSP90 | function: molecular association, regulation; protein conformation | protein binding: eNOS (induced) | note: phosphorylation induces altered conformation and governs drug specificity.; promotes NO(2-) release | PMID 17855507; 23867252
- S718 phosphorylation: LEGDEDAsRMEEVD_ | function: protein stabilization; molecular association, regulation | process: carcinogenesis, induced; cell growth, induced | protein binding: HOPX (induced); CHIP (disrupted) | note: cell proliferation increased | PMID 22824801
